# KMT2D
Type: protein
Organism: Homo sapiens
Identifier: O14686
Protein name: Histone-lysine N-methyltransferase 2D

Targets:
1. KMT2D up-regulates ESR1 by binding. PMID 16603732
2. KMT2D is a component of HMT (complex). PMID 17500065
3. KMT2D is a component of MLL2 complex (complex). PMID 24680668